Chronic myelogenous leukemia, a still unsolved problem: pitfalls and new therapeutic possibilities
Chronic myelogenous leukemia, a still unsolved problem: pitfalls and new therapeutic possibilities. Sylwia Flis, et al. Drug Des Devel Ther. 2019;13:825-843. PMC6415732, F2

Most important upstream signaling in the regulation of autophagy and apoptosis processes.Notes: Growth factors and nutrients stimulate the PI3K and Ras pathways, and their downstream effectors, such as Akt and Erk kinases, directly inactivate TSC1/2 complex by its phosphorylation and in this way activate mTORC1, which negatively regulates autophagy through inhibitory phosphorylation of Ulk1 and Ulk2 kinases. However, mTORC1 signaling can be suppressed by AMPK. The AMPK pathway is activated by the tumor suppressor LKB1 during energetic stress resulting from low energy and oxygen levels. The active TSC1/2 complex switches autophagy off by inactivation of Rheb and mTORC. Moreover, AMPK directly associates with Ulk1 to activate autophagy in response to multinutrient deprivation. Cells exposed to long-term stress factors can succumb to cell death. During apoptosis, proapoptotic proteins such as Bax and Bak can be activated. These proteins are responsible for the disruption of the MOMP and the release of other proapoptotic proteins including cytochrome c that in turn activates effector caspases. Activation of both processes can be initiated by accumulation of ROS. ROS can activate autophagy through Beclin-1 and hVps34. Increased levels of ROS can lead to genomic instability through direct damage to DNA. This can activate p53 proteins that lead to the induction of the processes of both autophagy and apoptosis.,Abbreviations: AMPK, AMP-activated protein kinase; mTORC1, mammalian targets of rapamycin complex 1; ATM, ataxia telangiectasia-mutated kinase; ERK, extracellular signal–regulated kinase.

Text mining of the figure suggests these Homo sapiens genes: ATM, RHEB, ULK1, ATG13, ATG101, BAX, OMP
